A pathway in Mus musculus.

How the pathway is wired (the order is not curated; it follows the arrows of the diagram):
1. (CoA(16:0), CoA(18:0), CoA(20:0), CoA(22:0), CoA(24:0), CoA(24:1), CoA(26:0), CoA(26:1)) + Sphinganine => DH-Ceramide
2. DH-Ceramide -> DH-Cer-1-P (catalysed by Cerk)
3. DH-Ceramide => DH-SM (catalysed by (Sgms1, Sgms2))
4. DH-Ceramide => DH-Glc-Cer (catalysed by Ugcg)
5. DH-Ceramide => DH-Gal-Cer (catalysed by Ugt8a)
6. DH-Ceramide => Ceramide (catalysed by (Degs1, Degs2))
7. DH-SM => DH-Ceramide (catalysed by Smpd1)
8. Ceramide => Gal-Cer (catalysed by Ugt8a)
9. Ceramide => Glc-Cer (catalysed by Ugcg)
10. Ceramide => SM (catalysed by (Sgms1, Sgms2))
11. Ceramide => Cer-1-P (catalysed by Cerk)
12. Ceramide => Sphingosine (catalysed by Asah1)
13. SM => Ceramide (catalysed by Smpd1)
14. Sphingosine => Sphingosine-1-phosphate (catalysed by (Sphk2, Sphk1))
15. Sphingosine-1-phosphate => Sphingosine (catalysed by (Ppap2a (Plpp1), Ppap2b (Plpp3), Ppap2c (Plpp2)))
16. Sphingosine-1-phosphate => 1-Hexadecenal + Ethanolamine-phosphate (catalysed by Sgpl1)
17. CoA(16:0) => DH-Ceramide (catalysed by (CerS5 (Cers4), CerS6))
18. Palmitoyl-CoA + Serine => 3-keto-sphinganine (catalysed by (Sptlc1, Sptlc2); Rhea 14762)
19. 3-keto-sphinganine => Sphinganine (catalysed by Kdsr; Rhea 22642)
20. Sphinganine + ATP => Sphinganine-1-phosphate + ADP (catalysed by (Sphk2, Sphk1); Rhea 15466)
21. Sphinganine-1-phosphate + H₂O => Sphinganine (catalysed by (Sgpp1, Sgpp2); Rhea 27515; PMID 11756451)
22. Sphinganine-1-phosphate => Hexadecanal + Ethanolamine-phosphate (catalysed by Sgpl1)
23. CoA(18:0) => DH-Ceramide (catalysed by (CerS4, CerS1))
24. CoA(20:0) => DH-Ceramide (catalysed by CerS4)
25. CoA(22:0) => DH-Ceramide (catalysed by CerS4)
26. CoA(24:0) => DH-Ceramide (catalysed by Cers2)
27. CoA(24:1) => DH-Ceramide (catalysed by Cers2)
28. CoA(26:0) => DH-Ceramide (catalysed by Cers3)
29. CoA(26:1) => DH-Ceramide (catalysed by Cers3)

Members (25): Plpp1, Cerk, Sgpp1, Asah1, Sgms1, Sphk2, Sgpl1, Ugcg, Sptlc1, Sphk1, Degs1, Kdsr, Sptlc2, Cers4, Cers6, Smpd1, Degs2, Sgms2, Plpp3, Plpp2, Ugt8a, Cers1, Cers2, Cers3, Sgpp2

Compounds: ATP, 3-keto-sphinganine, Palmitoyl-CoA, Serine, Hexadecanal, Ethanolamine-phosphate, H₂O, Sphingosine, Sphinganine, Sphinganine-1-phosphate, DH-Ceramide, Ceramide, Cer-1-P, DH-Cer-1-P, SM, Glc-Cer, DH-SM, DH-Glc-Cer, Gal-Cer, DH-Gal-Cer, Sphingosine-1-phosphate, 1-Hexadecenal, CoA(16:0), CoA(18:0), CoA(20:0), CoA(22:0), CoA(24:0), CoA(24:1), CoA(26:0), CoA(26:1), ADP

Pathway name: Sphingolipid metabolism overview
Mus musculus pathway, WikiPathways WP4344
Classified as: sphingolipid biosynthetic pathway; sphingolipid metabolic pathway; sphingomyelin metabolic pathway

This pathway is inspired by the Lipidmaps>Sphingolipids pathway [ [1] ](https://lipidmaps.org/pathway/pathways_maps).
Sphingolipids are a class of lipids, which act as signal transduction and cell recognition molecules.
This pathway provides an overview of the different tail lengths (on the right), which are used to convert sphinganine to DH-ceramide. All products are annotated with a lipid-class identifier.
The integrated pathway can be found here.

Diagram labels: N-acyl chains:
Notes on components:
- Palmitoyl-CoA: aka CoA(16:0)
- CoA(22:0): AKA "Coenzyme A, S-​docosanoate"
- CoA(24:0): AKA "Coenzyme A, S-​(tetracosanoate)​"
- CoA(24:1): AKA "Coenzyme A, S-​(15Z)​-​15-​tetracosenoate"
- CoA(26:0): AKA "Coenzyme A, S-​hexacosanoate"
Literature for components:
- 3-keto-sphinganine: PMID 12011104
- Palmitoyl-CoA: PMID 12011104
- Serine: PMID 12011104
- Sphinganine: PMID 12011104
- DH-Ceramide: PMID 12011104
- Ceramide: PMID 12011104
References:
- Le Stunff H et al. (2002) Characterization of murine sphingosine-1-phosphate phosphohydrolase. J Biol Chem. PMID 11756451
- Merrill AH Jr (2002) De novo sphingolipid biosynthesis: a necessary, but dangerous, pathway. J Biol Chem. PMID 12011104
- Dennis EA et al. (2010) A mouse macrophage lipidome. J Biol Chem. PMID 20923771